MNXR139839: reaction in the MetaNetX namespace

Reaction: 3-[(1E,4R)-4-hydroxycyclohex-2-en-1-ylidene]pyruvate = (3E)-3-[(1R,5R,6S)-5-hydroxy-7-oxabicyclo[4.1.0]heptan-2-ylidene]pyruvate
Not balanced or not checked.

The same reaction in each source database:
- KEGG R11066: 3-[(1E,4R)-4-Hydroxycyclohex-2-en-1-ylidene]-2-oxopropanoate <=> (3E)-3-[(1R,5R,6S)-5-Hydroxy-7-oxabicyclo[4.1.0]heptan-2-ylidene]-2-oxopropanoate
